MNXR120815: reaction in the MetaNetX namespace

Reaction: S-adenosyl-L-homocysteine (MNXM1102167) + p-HBAD-I (MNXM165056) + H(+) (MNXM1) = S-adenosyl-L-methionine (MNXM1363767) + 4-O-(alpha-L-rhamnopyranosyl)-hydroxybenzoate methyl ester (MNXM164315)
Mass and charge balanced.
Compounds:
- S-adenosyl-L-homocysteine (MNXM1102167; chebi:57856), C14H20N6O5S, charge 0, SMILES NC1=NC=NC2=C1N=CN2[C@@H]1O[C@H](CSCC[C@H]([NH3+])C(=O)[O-])[C@@H](O)[C@H]1O
- p-HBAD-I (MNXM165056; metacycM:CPD-18617), C15H20O7, charge 0, SMILES COC(=O)C1=CC=C(O[C@@H]2O[C@@H](C)[C@H](O)[C@@H](O)[C@H]2OC)C=C1
- H(+) (MNXM1; mnx:PROTON), H, charge 1, SMILES [H+]
- S-adenosyl-L-methionine (MNXM1363767; chebi:59789), C15H23N6O5S, charge 1, SMILES C[S+](CC[C@H]([NH3+])C(=O)[O-])C[C@H]1O[C@@H](N2C=NC3=C2N=CN=C3N)[C@H](O)[C@@H]1O
- 4-O-(alpha-L-rhamnopyranosyl)-hydroxybenzoate methyl ester (MNXM164315; metacycM:CPD-18690), C14H18O7, charge 0, SMILES COC(=O)C1=CC=C(O[C@@H]2O[C@@H](C)[C@H](O)[C@@H](O)[C@H]2O)C=C1
EC numbers: 2.1.1.M13

The same reaction in each source database:
- MetaCyc RXN-17288: S-adenosyl-L-methionine + 4-O-(alpha-L-rhamnopyranosyl)-hydroxybenzoate methyl ester => p-HBAD-I + S-adenosyl-L-homocysteine + H+
- ModelSEED rxn44062: S-Adenosyl-L-methionine + 4-O-(alpha-L-rhamnopyranosyl)-hydroxybenzoate methyl ester = S-Adenosyl-homocysteine + H+ + O-methyl-4-O-(2-O-methyl-alpha-L-rhamnopyranosyl)-hydroxybenzoate
